putrescine biosynthesis I

2 reactions in ModelSEED biochemistry, ordered through shared intermediates.

1. L-arginine carboxy-lyase (agmatine-forming) (rxn00405): L-Arginine + H+ => CO2 + Agmatine. EC 4.1.1.19
2. Agmatine amidinohydrolase (rxn00858): H2O + Agmatine => Urea + Putrescine. EC 3.5.3.11

Classes: Putrescine Biosynthesis; L-arginine Degradation; Amine and Polyamine Biosynthesis; Proteinogenic Amino Acid Degradation; Amino Acid Degradation; Degradation/Utilization/Assimilation

Contained in: putrescine biosynthesis IV; superpathway of polyamine biosynthesis I; superpathway of L-arginine, putrescine, and 4-aminobutanoate degradation; superpathway of arginine and polyamine biosynthesis; superpathway of L-arginine and L-ornithine degradation

Contains: arginine dependent acid resistance